Peptide methionine sulfoxide reductase (MXR1, YER042W, UniProt P40029); also called Peptide-methionine (S)-S-oxide reductase, Peptide Met(O) reductase, Protein-methionine-S-oxide reductase

Organism: Saccharomyces cerevisiae S288C
EC: 1.8.4.11
General function: Involved in oxidoreductase activity, acting on a sulfur group of donors, disulfide as acceptor
Specific function: Has an important function as a repair enzyme for proteins that have been inactivated by oxidation. Catalyzes the reversible oxidation-reduction of methionine sulfoxide in proteins to methionine. Also able to reduce dimethyl sulfoxide (DMSO) as well, with DMS as the product

Metabolites
L-methionine (R)-S-oxide; L-Methionine; Methionine sulfoxide; water

Gene Ontology
Function: oxidoreductase activity, acting on a sulfur group of donors; oxidoreductase activity, acting on a sulfur group of donors, disulfide as acceptor; catalytic activity; oxidoreductase activity
Process: oxidation reduction; protein metabolic process; metabolic process; macromolecule metabolic process

References
PMID 9169868, PMID 17322287, PMID 10473395, PMID 10799493, PMID 14562106, PMID 17563356, PMID 18407956